C1x-C2x:*-*:C1y+C5x-C1y+C2y; C5x-C2y:*-*:C1x+C5x+O5x-C2x+C5x+O1a
KEGG reaction class RC02365 (atom-type changes at the reaction centre, the different atoms and the matched atoms)

[Substrate-product pairs]
- dTDP-3,4-dioxo-2,6-dideoxy-D-glucose / dTDP-2,6-dideoxy-D-glycero-hex-2-enos-4-ulose
- dTDP-2,6-dideoxy-L-glycero-hex-2-enos-4-ulose / dTDP-3,4-dioxo-2,6-dideoxy-L-glucose

[Reactions]
- dTDP-2,6-dideoxy-L-glycero-hex-2-enos-4-ulose <=> dTDP-3,4-dioxo-2,6-dideoxy-L-glucose (R08591)
- dTDP-2,6-dideoxy-D-glycero-hex-2-enos-4-ulose <=> dTDP-3,4-dioxo-2,6-dideoxy-D-glucose (R11034)
